Pathway: arachidonate metabolism
Organism: Mus musculus (Mouse)

Class: Lipid metabolism

Member: Cytochrome P450 1A2, gene Cyp1a2, UniProt P00186, EC 1.14.14.1, 4.2.1.152
  an organic molecule + reduced [NADPH--hemoprotein reductase] + O2 => an alcohol + oxidized [NADPH--hemoprotein reductase] + H2O + H(+) [RHEA:17149]
  17beta-estradiol + reduced [NADPH--hemoprotein reductase] + O2 => 2-hydroxy-17beta-estradiol + oxidized [NADPH--hemoprotein reductase] + H2O + H(+) [RHEA:47212]
  17beta-estradiol + reduced [NADPH--hemoprotein reductase] + O2 => 4-hydroxy-17beta-estradiol + oxidized [NADPH--hemoprotein reductase] + H2O + H(+) [RHEA:47280]
  estrone + reduced [NADPH--hemoprotein reductase] + O2 => 2-hydroxyestrone + oxidized [NADPH--hemoprotein reductase] + H2O + H(+) [RHEA:47208]
  estrone + reduced [NADPH--hemoprotein reductase] + O2 => 4-hydroxyestrone + oxidized [NADPH--hemoprotein reductase] + H2O + H(+) [RHEA:47292]
  cholesterol + reduced [NADPH--hemoprotein reductase] + O2 => 25-hydroxycholesterol + oxidized [NADPH--hemoprotein reductase] + H2O + H(+) [RHEA:50256]
  all-trans-retinol + reduced [NADPH--hemoprotein reductase] + O2 => all-trans-retinal + oxidized [NADPH--hemoprotein reductase] + 2 H2O + H(+) [RHEA:42092]
  all-trans-retinal + reduced [NADPH--hemoprotein reductase] + O2 => all-trans-retinoate + oxidized [NADPH--hemoprotein reductase] + H2O + 2 H(+) [RHEA:42088]
  (5Z,8Z,11Z,14Z)-eicosatetraenoate + reduced [NADPH--hemoprotein reductase] + O2 => (14R,15S)-epoxy-(5Z,8Z,11Z)-eicosatrienoate + oxidized [NADPH--hemoprotein reductase] + H2O + H(+) [RHEA:49860]
  (5Z,8Z,11Z,14Z)-eicosatetraenoate + reduced [NADPH--hemoprotein reductase] + O2 => (14S,15R)-epoxy-(5Z,8Z,11Z)-eicosatrienoate + oxidized [NADPH--hemoprotein reductase] + H2O + H(+) [RHEA:49856]
  (5Z,8Z,11Z,14Z,17Z)-eicosapentaenoate + reduced [NADPH--hemoprotein reductase] + O2 => (17R,18S)-epoxy-(5Z,8Z,11Z,14Z)-eicosatetraenoate + oxidized [NADPH--hemoprotein reductase] + H2O + H(+) [RHEA:39779]
  (4Z,7Z,10Z,13Z,16Z,19Z)-docosahexaenoate + reduced [NADPH--hemoprotein reductase] + O2 => (19R,20S)-epoxy-(4Z,7Z,10Z,13Z,16Z)-docosapentaenoate + oxidized [NADPH--hemoprotein reductase] + H2O + H(+) [RHEA:52120]
  (5S)-hydroperoxy-(6E,8Z,11Z,14Z)-eicosatetraenoate => 5-oxo-(6E,8Z,11Z,14Z)-eicosatetraenoate + H2O [RHEA:48632]
  (12S)-hydroperoxy-(5Z,8Z,10E,14Z)-eicosatetraenoate => 12-oxo-(5Z,8Z,10E,14Z)-eicosatetraenoate + H2O [RHEA:37947]
  (15S)-hydroperoxy-(5Z,8Z,11Z,13E)-eicosatetraenoate => 15-oxo-(5Z,8Z,11Z,13E)-eicosatetraenoate + H2O [RHEA:48636]
  (13S)-hydroperoxy-(9Z,11E)-octadecadienoate => 13-oxo-(9Z,11E)-octadecadienoate + H2O [RHEA:48716]
  (5Z,8Z,11Z,14Z)-eicosatetraenoate + reduced [NADPH--hemoprotein reductase] + O2 => 13-hydroxy-(5Z,8Z,11Z,14Z)-eicosatetraenoate + oxidized [NADPH--hemoprotein reductase] + H2O + H(+) [RHEA:52292]
  (5Z,8Z,11Z,14Z)-eicosatetraenoate + reduced [NADPH--hemoprotein reductase] + O2 => 19-hydroxy-(5Z,8Z,11Z,14Z)-eicosatetraenoate + oxidized [NADPH--hemoprotein reductase] + H2O + H(+) [RHEA:39759]
  (9Z,12Z)-octadecadienoate + reduced [NADPH--hemoprotein reductase] + O2 => 11-hydroxy-(9Z,12Z)-octadecadienoate + oxidized [NADPH--hemoprotein reductase] + H2O + H(+) [RHEA:52284]
  Cofactors: heme
  Location: Endoplasmic reticulum membrane; Peripheral membrane protein. Microsome membrane; Peripheral membrane protein
  Evidence for the pathway: by similarity
Member: Cytochrome P450 1B1, gene Cyp1b1, UniProt Q64429, EC 1.14.14.1, 4.2.1.152
  an organic molecule + reduced [NADPH--hemoprotein reductase] + O2 => an alcohol + oxidized [NADPH--hemoprotein reductase] + H2O + H(+) [RHEA:17149] PMID:23821647
  17beta-estradiol + reduced [NADPH--hemoprotein reductase] + O2 => 2-hydroxy-17beta-estradiol + oxidized [NADPH--hemoprotein reductase] + H2O + H(+) [RHEA:47212] PMID:23821647
  17beta-estradiol + reduced [NADPH--hemoprotein reductase] + O2 => 4-hydroxy-17beta-estradiol + oxidized [NADPH--hemoprotein reductase] + H2O + H(+) [RHEA:47280] PMID:23821647
  estrone + reduced [NADPH--hemoprotein reductase] + O2 => 2-hydroxyestrone + oxidized [NADPH--hemoprotein reductase] + H2O + H(+) [RHEA:47208]
  estrone + reduced [NADPH--hemoprotein reductase] + O2 => 4-hydroxyestrone + oxidized [NADPH--hemoprotein reductase] + H2O + H(+) [RHEA:47292]
  testosterone + reduced [NADPH--hemoprotein reductase] + O2 => 6beta,17beta-dihydroxyandrost-4-en-3-one + oxidized [NADPH--hemoprotein reductase] + H2O + H(+) [RHEA:46296]
  progesterone + reduced [NADPH--hemoprotein reductase] + O2 => 6beta-hydroxyprogesterone + oxidized [NADPH--hemoprotein reductase] + H2O + H(+) [RHEA:47252]
  progesterone + reduced [NADPH--hemoprotein reductase] + O2 => 16alpha-hydroxyprogesterone + oxidized [NADPH--hemoprotein reductase] + H2O + H(+) [RHEA:47260]
  all-trans-retinol + reduced [NADPH--hemoprotein reductase] + O2 => all-trans-retinal + oxidized [NADPH--hemoprotein reductase] + 2 H2O + H(+) [RHEA:42092] PMID:15258110
  all-trans-retinal + reduced [NADPH--hemoprotein reductase] + O2 => all-trans-retinoate + oxidized [NADPH--hemoprotein reductase] + H2O + 2 H(+) [RHEA:42088] PMID:15258110
  (5Z,8Z,11Z,14Z)-eicosatetraenoate + reduced [NADPH--hemoprotein reductase] + O2 => (8R,9S)-epoxy-(5Z,11Z,14Z)-eicosatrienoate + oxidized [NADPH--hemoprotein reductase] + H2O + H(+) [RHEA:49884]
  (5Z,8Z,11Z,14Z)-eicosatetraenoate + reduced [NADPH--hemoprotein reductase] + O2 => (11R,12S)-epoxy-(5Z,8Z,14Z)-eicosatrienoate + oxidized [NADPH--hemoprotein reductase] + H2O + H(+) [RHEA:49880]
  (5Z,8Z,11Z,14Z)-eicosatetraenoate + reduced [NADPH--hemoprotein reductase] + O2 => (11S,12R)-epoxy-(5Z,8Z,14Z)-eicosatrienoate + oxidized [NADPH--hemoprotein reductase] + H2O + H(+) [RHEA:49876]
  (5Z,8Z,11Z,14Z)-eicosatetraenoate + reduced [NADPH--hemoprotein reductase] + O2 => (14R,15S)-epoxy-(5Z,8Z,11Z)-eicosatrienoate + oxidized [NADPH--hemoprotein reductase] + H2O + H(+) [RHEA:49860]
  (5S)-hydroperoxy-(6E,8Z,11Z,14Z)-eicosatetraenoate => 5-oxo-(6E,8Z,11Z,14Z)-eicosatetraenoate + H2O [RHEA:48632]
  (12S)-hydroperoxy-(5Z,8Z,10E,14Z)-eicosatetraenoate => 12-oxo-(5Z,8Z,10E,14Z)-eicosatetraenoate + H2O [RHEA:37947]
  (13S)-hydroperoxy-(9Z,11E)-octadecadienoate => 13-oxo-(9Z,11E)-octadecadienoate + H2O [RHEA:48716]
  (15S)-hydroperoxy-(5Z,8Z,11Z,13E)-eicosatetraenoate => 15-oxo-(5Z,8Z,11Z,13E)-eicosatetraenoate + H2O [RHEA:48636]
  Cofactors: heme
  Regulation: Enzyme activity is increased by cytochrome b5 (PubMed:23821647). Enzyme activity is increased by liposomes containing anionic phospholipids, phosphatidic acid and cardiolipin. Inhibited by naringenin with an IC(50) of 5 uM (By similarity).
  Location: Endoplasmic reticulum membrane; Peripheral membrane protein. Microsome membrane; Peripheral membrane protein. Mitochondrion
  Function: A cytochrome P450 monooxygenase involved in the metabolism of various endogenous substrates, including fatty acids, steroid hormones and vitamins (By similarity). Mechanistically, uses molecular oxygen inserting one oxygen atom into a substrate, and reducing the second into a water molecule, with two electrons provided by NADPH via cytochrome P450 reductase (NADPH--hemoprotein reductase) (By similarity). Exhibits catalytic activity for the formation of hydroxyestrogens from 17beta-estradiol (E2), namely 2- and 4-hydroxy E2 (PubMed:23821647). Metabolizes testosterone and progesterone to B or D ring hydroxylated metabolites (By similarity). May act as a major enzyme for all-trans retinoic acid biosynthesis in extrahepatic tissues. Catalyzes two successive oxidative transformation of all-trans retinol to all-trans retinal and then to the active form all-trans retinoic acid (PubMed:15258110). Catalyzes the epoxidation of double bonds of certain PUFA. Converts arachidonic acid toward epoxyeicosatrienoic acid (EpETrE) regioisomers, 8,9-, 11,12-, and 14,15- EpETrE, that function as lipid mediators in the vascular system (PubMed:15258110). Additionally, displays dehydratase activity toward oxygenated eicosanoids hydroperoxyeicosatetraenoates (HpETEs). This activity is independent of cytochrome P450 reductase, NADPH, and O2 (By similarity). Also involved in the oxidative metabolism of xenobiotics, particularly converting polycyclic aromatic hydrocarbons and heterocyclic aryl amines procarcinogens to DNA-damaging products (By similarity). Plays an important role in retinal vascular development. Under ambient/hyperoxic O2 conditions, promotes angiogenesis and capillary morphogenesis of retinal endothelial cells and pericytes, likely by metabolizing the oxygenated products symptomatic of oxidative stress (PubMed:19005183, PubMed:20032512, PubMed:23568032). Also, contributes to oxidative homeostasis and ultrastructural organization and function of trabecular meshwork tissue through modulation of POSTN expression (PubMed:23979599).
  Evidence for the pathway: by similarity
Member: Cytochrome P450 2C44, gene Cyp2c23, UniProt E9Q5K4, EC 1.14.14.-
  (5Z,8Z,11Z,14Z)-eicosatetraenoate + reduced [NADPH--hemoprotein reductase] + O2 => (8R,9S)-epoxy-(5Z,11Z,14Z)-eicosatrienoate + oxidized [NADPH--hemoprotein reductase] + H2O + H(+) [RHEA:49884] PMID:15084647
  (5Z,8Z,11Z,14Z)-eicosatetraenoate + reduced [NADPH--hemoprotein reductase] + O2 => (11R,12S)-epoxy-(5Z,8Z,14Z)-eicosatrienoate + oxidized [NADPH--hemoprotein reductase] + H2O + H(+) [RHEA:49880] PMID:15084647
  (5Z,8Z,11Z,14Z)-eicosatetraenoate + reduced [NADPH--hemoprotein reductase] + O2 => 14,15-epoxy-(5Z,8Z,11Z)-eicosatrienoate + oxidized [NADPH--hemoprotein reductase] + H2O + H(+) [RHEA:51472] PMID:15084647
  (5Z,8Z,11Z,14Z,17Z)-eicosapentaenoate + reduced [NADPH--hemoprotein reductase] + O2 => 8,9-epoxy-(5Z,11Z,14Z,17Z)-eicosatetraenoate + oxidized [NADPH--hemoprotein reductase] + H2O + H(+) [RHEA:52168]
  (5Z,8Z,11Z,14Z,17Z)-eicosapentaenoate + reduced [NADPH--hemoprotein reductase] + O2 => 11,12-epoxy-(5Z,8Z,14Z,17Z)-eicosatetraenoate + oxidized [NADPH--hemoprotein reductase] + H2O + H(+) [RHEA:52172]
  (5Z,8Z,11Z,14Z,17Z)-eicosapentaenoate + reduced [NADPH--hemoprotein reductase] + O2 => 14,15-epoxy-(5Z,8Z,11Z,17Z)-eicosatetraenoate + oxidized [NADPH--hemoprotein reductase] + H2O + H(+) [RHEA:52176]
  (5Z,8Z,11Z,14Z,17Z)-eicosapentaenoate + reduced [NADPH--hemoprotein reductase] + O2 => (17R,18S)-epoxy-(5Z,8Z,11Z,14Z)-eicosatetraenoate + oxidized [NADPH--hemoprotein reductase] + H2O + H(+) [RHEA:39779]
  (5Z,8Z,11Z,14Z,17Z)-eicosapentaenoate + reduced [NADPH--hemoprotein reductase] + O2 => (17S,18R)-epoxy-(5Z,8Z,11Z,14Z)-eicosatetraenoate + oxidized [NADPH--hemoprotein reductase] + H2O + H(+) [RHEA:39783]
  20-hydroxy-(5Z,8Z,11Z,14Z)-eicosatetraenoate + reduced [NADPH--hemoprotein reductase] + O2 => 20-hydroxy-8,9-epoxy-(5Z,11Z,14Z)-eicosatrienoate + oxidized [NADPH--hemoprotein reductase] + H2O + H(+) [RHEA:64980]
  Cofactors: heme
  Location: Endoplasmic reticulum membrane. Microsome membrane
  Function: A cytochrome P450 monooxygenase involved in polyunsaturated fatty acids (PUFAs) metabolism and signaling (PubMed:15084647). Catalyzes preferentially the epoxidation of double bonds of PUFAs (PubMed:15084647). Converts arachidonic acid (ARA, C20:4(n-6)) primarily to stereospecific products 8R,9S-epoxyeicosatrienoate (EET) and 11R,12S-EET (PubMed:15084647). Plays a major role in the formation of EETs and hydroxy-EETs (HEETs) in kidney. Via EETs may inhibit the epithelial sodium channels (ENaCs) in nephron segments, preventing excessive sodium absorption during high dietary salt intake (PubMed:24368771, PubMed:24966089). Participates in the formation of anti-inflammatory hydroxyepoxyeicosatrienoic acids (HEETs) by converting 20-hydroxyeicosatetraenoic acid (20-HETE) to 20,8,9-HEET, an activator of PPARA (By similarity). Metabolizes eicosapentaenoic acid (EPA, C20:5(n-3)) to epoxyeicosatetraenoic acid (EETeTr) regioisomers, 8,9-, 11,12-, 14,15-, and 17,18- EETeTr, preferentially producing 17R,18S enantiomer (By similarity). Mechanistically, uses molecular oxygen inserting one oxygen atom into a substrate, and reducing the second into a water molecule, with two electrons provided by NADPH via cytochrome P450 reductase (CPR; NADPH-ferrihemoprotein reductase) (PubMed:15084647).
  Evidence for the pathway: curator inference (PMID:15084647)
Member: Cytochrome P450 2C29, gene Cyp2c29, UniProt Q64458, EC 1.14.14.1
  an organic molecule + reduced [NADPH--hemoprotein reductase] + O2 => an alcohol + oxidized [NADPH--hemoprotein reductase] + H2O + H(+) [RHEA:17149] PMID:9721182
  (5Z,8Z,11Z,14Z)-eicosatetraenoate + reduced [NADPH--hemoprotein reductase] + O2 => 14,15-epoxy-(5Z,8Z,11Z)-eicosatrienoate + oxidized [NADPH--hemoprotein reductase] + H2O + H(+) [RHEA:51472] PMID:9721182
  Cofactors: heme
  Location: Endoplasmic reticulum membrane; Peripheral membrane protein. Microsome membrane; Peripheral membrane protein
  Evidence for the pathway: curator inference (PMID:9721182)
Member: Cytochrome P450 2C37, gene Cyp2c37, UniProt P56654, EC 1.14.14.1
  an organic molecule + reduced [NADPH--hemoprotein reductase] + O2 => an alcohol + oxidized [NADPH--hemoprotein reductase] + H2O + H(+) [RHEA:17149] PMID:9721182
  (5Z,8Z,11Z,14Z)-eicosatetraenoate + reduced [NADPH--hemoprotein reductase] + O2 => 12-hydroxy-(5Z,8Z,10E,14Z)-eicosatetraenoate + oxidized [NADPH--hemoprotein reductase] + H2O + H(+) [RHEA:51484] PMID:9721182
  Cofactors: heme
  Location: Endoplasmic reticulum membrane; Peripheral membrane protein. Microsome membrane; Peripheral membrane protein
  Function: A cytochrome P450 monooxygenase that metabolizes (5Z,8Z,11Z,14Z)-eicosatetraenoic acid (arachidonate) to primarily produce 12-hydroxyeicosatetraenoic acid (12-HETE). Mechanistically, uses molecular oxygen inserting one oxygen atom into a substrate, and reducing the second into a water molecule, with two electrons provided by NADPH via cytochrome P450 reductase (CPR; NADPH--hemoprotein reductase).
  Evidence for the pathway: curator inference (PMID:9721182)
Member: Cytochrome P450 2C38, gene Cyp2c38, UniProt P56655, EC 1.14.14.1
  an organic molecule + reduced [NADPH--hemoprotein reductase] + O2 => an alcohol + oxidized [NADPH--hemoprotein reductase] + H2O + H(+) [RHEA:17149] PMID:9721182
  (5Z,8Z,11Z,14Z)-eicosatetraenoate + reduced [NADPH--hemoprotein reductase] + O2 => 11,12-epoxy-(5Z,8Z,14Z)-eicosatrienoate + oxidized [NADPH--hemoprotein reductase] + H2O + H(+) [RHEA:51480] PMID:9721182
  Cofactors: heme
  Location: Endoplasmic reticulum membrane; Peripheral membrane protein. Microsome membrane; Peripheral membrane protein
  Function: A cytochrome P450 monooxygenase that primarily catalyzes the epoxidation of 11,12 double bond of (5Z,8Z,11Z,14Z)-eicosatetraenoic acid (arachidonate) forming 11,12-epoxyeicosatrienoic acid (11,12-EET) regioisomer. Mechanistically, uses molecular oxygen inserting one oxygen atom into a substrate, and reducing the second into a water molecule, with two electrons provided by NADPH via cytochrome P450 reductase (CPR; NADPH--hemoprotein reductase).
  Evidence for the pathway: curator inference (PMID:9721182)
Member: Cytochrome P450 2C39, gene Cyp2c39, UniProt P56656, EC 1.14.14.1
  an organic molecule + reduced [NADPH--hemoprotein reductase] + O2 => an alcohol + oxidized [NADPH--hemoprotein reductase] + H2O + H(+) [RHEA:17149] PMID:9721182
  (5Z,8Z,11Z,14Z)-eicosatetraenoate + reduced [NADPH--hemoprotein reductase] + O2 => 11,12-epoxy-(5Z,8Z,14Z)-eicosatrienoate + oxidized [NADPH--hemoprotein reductase] + H2O + H(+) [RHEA:51480] PMID:9721182
  (5Z,8Z,11Z,14Z)-eicosatetraenoate + reduced [NADPH--hemoprotein reductase] + O2 => 14,15-epoxy-(5Z,8Z,11Z)-eicosatrienoate + oxidized [NADPH--hemoprotein reductase] + H2O + H(+) [RHEA:51472] PMID:9721182
  Cofactors: heme
  Location: Endoplasmic reticulum membrane; Peripheral membrane protein. Microsome membrane; Peripheral membrane protein
  Function: A cytochrome P450 monooxygenase that primarily catalyzes the epoxidation of 11,12 and 14,15 double bonds of (5Z,8Z,11Z,14Z)-eicosatetraenoic acid (arachidonate) forming 11,12- and 14,15-epoxyeicosatrienoic acids (11,12- and 14,15-EET) regioisomers. Mechanistically, uses molecular oxygen inserting one oxygen atom into a substrate, and reducing the second into a water molecule, with two electrons provided by NADPH via cytochrome P450 reductase (CPR; NADPH--hemoprotein reductase).
  Evidence for the pathway: curator inference (PMID:9721182)
Member: Cytochrome P450 2C40, gene Cyp2c40, UniProt P56657, EC 1.14.14.-
  (5Z,8Z,11Z,14Z)-eicosatetraenoate + reduced [NADPH--hemoprotein reductase] + O2 => 16(R)-hydroxy-(5Z,8Z,11Z,14Z)-eicosatetraenoate + oxidized [NADPH--hemoprotein reductase] + H2O + H(+) [RHEA:53308] PMID:10908295
  (5Z,8Z,11Z,14Z)-eicosatetraenoate + reduced [NADPH--hemoprotein reductase] + O2 => 16(S)-hydroxy-(5Z,8Z,11Z,14Z)-eicosatetraenoate + oxidized [NADPH--hemoprotein reductase] + H2O + H(+) [RHEA:53312] PMID:10908295
  (5Z,8Z,11Z,14Z)-eicosatetraenoate + reduced [NADPH--hemoprotein reductase] + O2 => (14R,15S)-epoxy-(5Z,8Z,11Z)-eicosatrienoate + oxidized [NADPH--hemoprotein reductase] + H2O + H(+) [RHEA:49860] PMID:10908295
  (5Z,8Z,11Z,14Z)-eicosatetraenoate + reduced [NADPH--hemoprotein reductase] + O2 => (14S,15R)-epoxy-(5Z,8Z,11Z)-eicosatrienoate + oxidized [NADPH--hemoprotein reductase] + H2O + H(+) [RHEA:49856] PMID:10908295
  Cofactors: heme
  Location: Endoplasmic reticulum membrane; Peripheral membrane protein. Microsome membrane; Peripheral membrane protein
  Function: A cytochrome P450 monooxygenase that may play a major role in the metabolism of arachidonic acid in the intestinal tract (PubMed:10908295, PubMed:9721182). Exhibits regioselective hydroxylase and epoxidase activity toward arachidonic acid, producing 16(R)-hydroxyeicosatetraenoic acid (HETE) and (14R,15S)-epoxyeicosatrienoic acid (EpETrE) as major products (PubMed:10908295). Mechanistically, uses molecular oxygen inserting one oxygen atom into a substrate, and reducing the second into a water molecule, with two electrons provided by NADPH via cytochrome P450 reductase (CPR; NADPH-ferrihemoprotein reductase) (PubMed:10908295).
  Evidence for the pathway: curator inference (PMID:10908295)
Member: Glutathione S-transferase 3, mitochondrial, gene Mgst3, UniProt Q9CPU4, EC 2.5.1.-, 1.11.1.-, 4.4.1.20
  leukotriene A4 + glutathione => leukotriene C4 [RHEA:17617]
  15-deoxy-Delta(12,14)-prostaglandin J2 + glutathione => 15-deoxy-Delta(12,14)-prostaglandin J2-S-(R)-glutathione [RHEA:75963]
  (5S)-hydroperoxy-(6E,8Z,11Z,14Z)-eicosatetraenoate + 2 glutathione => (5S)-hydroxy-(6E,8Z,11Z,14Z)-eicosatetraenoate + glutathione disulfide + H2O [RHEA:48620]
  Location: Mitochondrion outer membrane; Multi-pass membrane protein
  Evidence for the pathway: by similarity
Member: Cytosolic phospholipase A2, gene Pla2g4a, UniProt P47713, EC 3.1.1.4, 3.1.1.5
  a 1,2-diacyl-sn-glycero-3-phosphocholine + H2O => a 1-acyl-sn-glycero-3-phosphocholine + a fatty acid + H(+) [RHEA:15801] PMID:1904318
  a 1-O-alkyl-2-acyl-sn-glycero-3-phosphocholine + H2O => a 1-O-alkyl-sn-glycero-3-phosphocholine + a fatty acid + H(+) [RHEA:36231]
  a 1-acyl-sn-glycero-3-phosphocholine + H2O => sn-glycerol 3-phosphocholine + a fatty acid + H(+) [RHEA:15177]
  1-hexadecanoyl-2-(5Z,8Z,11Z,14Z-eicosatetraenoyl)-sn-glycero-3-phosphocholine + H2O => 1-hexadecanoyl-sn-glycero-3-phosphocholine + (5Z,8Z,11Z,14Z)-eicosatetraenoate + H(+) [RHEA:40427]
  1,2-di-(5Z,8Z,11Z,14Z-eicosatetraenoyl)-sn-glycero-3-phosphocholine + H2O => 1-(5Z,8Z,11Z,14Z-eicosatetraenoyl)-sn-glycero-3-phosphocholine + (5Z,8Z,11Z,14Z)-eicosatetraenoate + H(+) [RHEA:41075]
  1-octadecanoyl-2-(5Z,8Z,11Z,14Z-eicosatetraenoyl)-sn-glycero-3-phosphocholine + H2O => 1-octadecanoyl-sn-glycero-3-phosphocholine + (5Z,8Z,11Z,14Z)-eicosatetraenoate + H(+) [RHEA:40519] PMID:9403693
  1-hexadecanoyl-2-(9Z,12Z-octadecadienoyl)-sn-glycero-3-phosphocholine + H2O => (9Z,12Z)-octadecadienoate + 1-hexadecanoyl-sn-glycero-3-phosphocholine + H(+) [RHEA:40811]
  1-octadecanoyl-2-(9Z,12Z,15Z-octadecatrienoyl)-sn-glycero-3-phosphocholine + H2O => (9Z,12Z,15Z)-octadecatrienoate + 1-octadecanoyl-sn-glycero-3-phosphocholine + H(+) [RHEA:41307]
  1-(5Z,8Z,11Z,14Z-eicosatetraenoyl)-2-hexadecanoyl-sn-glycero-3-phosphocholine + H2O => 1-(5Z,8Z,11Z,14Z-eicosatetraenoyl)-sn-glycero-3-phosphocholine + hexadecanoate + H(+) [RHEA:41071]
  1-O-hexadecyl-2-(5Z,8Z,11Z,14Z)-eicosatetraenoyl-sn-glycero-3-phosphocholine + H2O => 1-O-hexadecyl-sn-glycero-3-phosphocholine + (5Z,8Z,11Z,14Z)-eicosatetraenoate + H(+) [RHEA:41067]
  1,2-di-(9Z-octadecenoyl)-sn-glycero-3-phospho-(1'-sn-glycerol) + H2O => 1-(9Z-octadecenoyl)-sn-glycero-3-phospho-(1'-sn-glycerol) + (9Z)-octadecenoate + H(+) [RHEA:41123]
  1-octadecanoyl-2-(5Z,8Z,11Z,14Z-eicosatetraenoyl)-sn-glycero-3-phosphate + H2O => 1-octadecanoyl-sn-glycero-3-phosphate + (5Z,8Z,11Z,14Z)-eicosatetraenoate + H(+) [RHEA:40451]
  1-hexadecanoyl-sn-glycero-3-phosphocholine + H2O => sn-glycerol 3-phosphocholine + hexadecanoate + H(+) [RHEA:40435]
  2-(prostaglandin E2)-sn-glycero-3-phosphoethanolamine + H2O => sn-glycero-3-phosphoethanolamine + prostaglandin E2 + H(+) [RHEA:53704]
  2-[(15S)-hydroxy-(5Z,8Z,11Z,13E)-eicosatetraenoyl]-sn-glycero-3-phosphocholine + H2O => (15S)-hydroxy-(5Z,8Z,11Z,13E)-eicosatetraenoate + sn-glycerol 3-phosphocholine + H(+) [RHEA:53700]
  2-[(15R)-hydroxy-(5Z,8Z,11Z,13E)-eicosatetraenoyl]-sn-glycero-3-phosphocholine + H2O => (15R)-hydroxy-(5Z,8Z,11Z,13E)-eicosatetraenoate + sn-glycerol 3-phosphocholine + H(+) [RHEA:53696]
  2-(prostaglandin E2)-sn-glycero-3-phosphocholine + H2O => prostaglandin E2 + sn-glycerol 3-phosphocholine + H(+) [RHEA:53692]
  2-[(11R)-hydroxy-(5Z,8Z,12E,14Z)-eicosatetraenoyl]-sn-glycero-3-phosphocholine + H2O => (11R)-hydroxy-(5Z,8Z,12E,14Z)-eicosatetraenoate + sn-glycerol 3-phosphocholine + H(+) [RHEA:53688]
  1-(5Z,8Z,11Z,14Z-eicosatetraenoyl)-2-O-hexadecyl-sn-glycero-3-phosphocholine + H2O => 2-O-hexadecyl-sn-glycero-3-phosphocholine + (5Z,8Z,11Z,14Z)-eicosatetraenoate + H(+) [RHEA:41271]
  1-octadecanoyl-2-(5Z,8Z,11Z,14Z-eicosatetraenoyl)-sn-glycero-3-phosphocholine + glycerol => 1-(5Z,8Z,11Z,14Z-eicosatetraenoyl)-glycerol + 1-octadecanoyl-sn-glycero-3-phosphocholine [RHEA:41099]
  1-octadecanoyl-2-(9Z,12Z,15Z-octadecatrienoyl)-sn-glycero-3-phosphocholine + glycerol => 1-(9Z,12Z,15Z-octadecatrienoyl)-glycerol + 1-octadecanoyl-sn-glycero-3-phosphocholine [RHEA:41087]
  Regulation: Activated by cytosolic calcium, which is necessary for binding to membrane lipids (PubMed:1904318). Activated by phosphorylation in response to mitogenic stimuli (PubMed:10978317). Stimulated by agonists such as ATP and thrombin (PubMed:10978317).
  Location: Cytoplasm. Golgi apparatus membrane. Nucleus envelope
  Function: Has primarily calcium-dependent phospholipase and lysophospholipase activities, with a major role in membrane lipid remodeling and biosynthesis of lipid mediators of the inflammatory response (PubMed:1904318, PubMed:9403692, PubMed:9403693). Plays an important role in embryo implantation and parturition through its ability to trigger prostanoid production (PubMed:9403692, PubMed:9403693). Preferentially hydrolyzes the ester bond of the fatty acyl group attached at sn-2 position of phospholipids (phospholipase A2 activity). Selectively hydrolyzes sn-2 arachidonoyl group from membrane phospholipids, providing the precursor for eicosanoid biosynthesis via the cyclooxygenase pathway. In an alternative pathway of eicosanoid biosynthesis, hydrolyzes sn-2 fatty acyl chain of eicosanoid lysophospholipids to release free bioactive eicosanoids. Hydrolyzes the ester bond of the fatty acyl group attached at sn-1 position of phospholipids (phospholipase A1 activity) only if an ether linkage rather than an ester linkage is present at the sn-2 position. This hydrolysis is not stereospecific. Has calcium-independent phospholipase A2 and lysophospholipase activities in the presence of phosphoinositides. Has O-acyltransferase activity. Catalyzes the transfer of fatty acyl chains from phospholipids to a primary hydroxyl group of glycerol (sn-1 or sn-3), potentially contributing to monoacylglycerol synthesis (By similarity).
  Evidence for the pathway: experimental (PMID:9403692)
